Agpat3 (MGI:MGI:1336186)
Organism: Mus musculus
Type: Gene Ontology causal activity model

Annotated activities:
- Agpat3 has lysophosphatidic acid acyltransferase activity [direct assay: PMID 19114731]
Other statements:
- Agpat3 (located in endoplasmic reticulum) [direct assay: PMID 19114731]